Organism: Mus musculus
Source: CORUM 5.0

Subunits:
1. Fgfr1
2. Flt1

Complex: Fgfr1-Flt1 complex